Causal activity model. Organism: Xenopus laevis.

1. activity of notch1.L [loss-of-function mutant phenotype: PMID 31899211]
   is causally upstream of or within step 2 (Rohon-Beard neuron differentiation) [loss-of-function mutant phenotype: PMID 31899211]
2. Rohon-Beard neuron differentiation
   occurs in: plasma membrane [PMID 10221902]

Gene products: notch1.L

Model: XB-ART- 56609. Xenopus embryos show a compensatory response following perturbation of the Notch signaling pathway. PMID:31899211.